# cyclin dependent kinase 3
Class: enzyme
Family: CDK1 subfamily
Genes: human CDK3; mouse Cdk3

Ligands:
RGB-286638 (inhibitor, inhibition; pIC50 8.3; human; PMID 23807770)
zotiraciclib (inhibitor, inhibition; pIC50 8.1; human; PMID 21860433)